Reaction catalysed:
- cucurbitadienol + 2 reduced [NADPH--hemoprotein reductase] + 2 O2 = 11-oxocucurbitadienol + 2 oxidized [NADPH--hemoprotein reductase] + 3 H2O + 2 H(+)
Rhea reactions: cucurbitadienol + 2 reduced [NADPH--hemoprotein reductase] + 2 O2 = 11-oxocucurbitadienol + 2 oxidized [NADPH--hemoprotein reductase] + 3 H2O + 2 H(+) (RHEA:55508)
Cofactors recorded on its proteins: heme (1)
Pathways recorded on its proteins:
- Secondary metabolite biosynthesis; terpenoid biosynthesis (1)

Swiss-Prot proteins (1 in 1 organisms):
- Siraitia grosvenorii (Monk's fruit) (Momordica grosvenorii): CYP87D18 (K7NBR2)

This is EC 1.14.14.71, cucurbitadienol 11-hydroxylase.
Other names: CYP87D18
Class: Oxidoreductases (EC 1.-.-.-) > Acting on paired donors, with incorporation or reduction of molecular oxygen. The oxygen incorporated need not be derived from O2 (EC 1.14.-.-) > With reduced flavin or flavoprotein as one donor, and incorporation of one atom of oxygen (EC 1.14.14.-)
Comments:
- Isolated from the plant Siraitia grosvenorii (monk fruit).
